Possible Homo sapiens genes, matched automatically to the figure's text: APP, FAS, TNF, TRADD, MAX

Caption: Illustration of the MAPK signaling pathway.
Paper: Network Pharmacology Analysis, Molecular Docking, and In Vitro Verification Reveal the Action Mechanism of Prunella vulgaris L. in Treating Breast Cancer. Haotian Bai, et al. Evid Based Complement Alternat Med. 2022;2022:5481563. PMC9385303, F10
Pathway figure: Network Pharmacology Analysis, Molecular Docking, and In Vitro Verification Reveal the Action Mechanism of Prunella vulgaris L. in Treating Breast Cancer
